Regulator: FBXO45
Type: protein
Organism: Homo sapiens
Identifier: P0C2W1
Protein name: F-box/SPRY domain-containing protein 1

Targets:
1. FBXO45 up-regulates the activity of Cullin 1-RBX1-Skp1 (complex) by binding. PMID 19581926
2. FBXO45 up-regulates the activity of Skp1-Pam E3 (complex) by binding. PMID 24992930
3. FBXO45 destabilizes PAWR by binding. PMID 24992930
4. FBXO45 destabilizes SNAI1 by binding. PMID 25460509
5. FBXO45 destabilizes SNAI2 by binding. PMID 25460509
6. FBXO45 destabilizes TP73 by binding. PMID 19581926
7. FBXO45 destabilizes TWIST1 by binding. PMID 25460509
8. FBXO45 destabilizes ZEB1 by binding. PMID 25460509
9. FBXO45 destabilizes ZEB2 by binding. PMID 25460509